MNXR195790: S-adenosyl-L-methionine:thiol S-methyltransferase

Reaction: S-adenosyl-L-homocysteine (MNXM1102167) + H(+) (MNXM1) + Se-methyl-L-selenocysteine (MNXM2429) = S-adenosyl-L-methionine (MNXM1363767) + L-selenocysteine (MNXM732923)
Mass and charge balanced.
Compounds:
- S-adenosyl-L-homocysteine (MNXM1102167; chebi:57856), C14H20N6O5S, charge 0, SMILES NC1=NC=NC2=C1N=CN2[C@@H]1O[C@H](CSCC[C@H]([NH3+])C(=O)[O-])[C@@H](O)[C@H]1O
- H(+) (MNXM1; mnx:PROTON), H, charge 1, SMILES [H+]
- Se-methyl-L-selenocysteine (MNXM2429; chebi:58531), C4H9NO2Se, charge 0, SMILES C[Se]C[C@H]([NH3+])C(=O)[O-]
- S-adenosyl-L-methionine (MNXM1363767; chebi:59789), C15H23N6O5S, charge 1, SMILES C[S+](CC[C@H]([NH3+])C(=O)[O-])C[C@H]1O[C@@H](N2C=NC3=C2N=CN=C3N)[C@H](O)[C@@H]1O
- L-selenocysteine (MNXM732923; chebi:57843), C3H7NO2Se, charge 0, SMILES [NH3+][C@@H](C[SeH])C(=O)[O-]
EC numbers: 2.1.1.-; 2.1.1.280 (selenocysteine Se-methyltransferase); 2.1.1.9 (thiol S-methyltransferase)

The same reaction in each source database:
- KEGG R04931 (S-adenosyl-L-methionine:thiol S-methyltransferase): L-Selenocysteine + S-Adenosyl-L-methionine <=> Se-Methyl-L-selenocysteine + S-Adenosyl-L-homocysteine
- MetaCyc RXN-11061: S-adenosyl-L-methionine + L-selenocysteine => Se-methyl-L-selenocysteine + S-adenosyl-L-homocysteine + H+
- ModelSEED rxn11633 (S-Adenosyl-L-methionine:thiol S-methyltransferase; R04931): S-Adenosyl-L-methionine + Selenocysteine = S-Adenosyl-homocysteine + H+ + Se-Methylselenocysteine
- ModelSEED rxn21362 (RXN-11061.c; S-Adenosyl-L-methionine:thiol S-methyltransferase): S-Adenosyl-L-methionine + Selenocysteine = S-Adenosyl-homocysteine + H+ + Se-Methylselenocysteine
- VMH HMR_7140: h + S-Adenosyl-L-homocysteine + Se-Methyl-L-Selenocysteine => S-Adenosyl-L-methionine + selenocysteine
